L-phenylalanine(out) + chloride(out) + 2 Na(+)(out) = L-phenylalanine(in) + chloride(in) + 2 Na(+)(in)
Rhea reaction RHEA:71331

Participants:
- L-phenylalanine [L-phenylalanine zwitterion] (outside): CHEBI:58095; formula C9H11NO2, charge 0; SMILES [NH3+][C@@H](Cc1ccccc1)C(=O)[O-]
- chloride (outside): CHEBI:17996; formula Cl, charge -1; SMILES [Cl-]
- 2 x Na(+) [sodium(1+)] (outside): CHEBI:29101; formula Na, charge 1; SMILES [Na+]
- L-phenylalanine [L-phenylalanine zwitterion] (inside): CHEBI:58095; formula C9H11NO2, charge 0; SMILES [NH3+][C@@H](Cc1ccccc1)C(=O)[O-]
- chloride (inside): CHEBI:17996; formula Cl, charge -1; SMILES [Cl-]
- 2 x Na(+) [sodium(1+)] (inside): CHEBI:29101; formula Na, charge 1; SMILES [Na+]
Reaction SMILES (left to right): [NH3+][C@@H](CC1=CC=CC=C1)C(=O)[O-].[Cl-].[Na+].[Na+]>>[NH3+][C@@H](CC1=CC=CC=C1)C(=O)[O-].[Cl-].[Na+].[Na+]
Status: approved, transport across a membrane, chemically balanced.

Enzymes curated in Swiss-Prot (2 proteins, 2 organisms):
- Homo sapiens (Human): SLC6A14, Sodium- and chloride-dependent neutral and basic amino acid transporter B(0+) (Q9UN76; experimental; PMID:10446133)
- Mus musculus (Mouse): Slc6a14, Sodium- and chloride-dependent neutral and basic amino acid transporter B(0+) (Q9JMA9; by similarity)

Literature: PMID:11306651, PMID:10446133, PMID:11846403
